EC 1.3.8 (BRENDA)
MetaCyc pathways: 2,4,5-trichlorophenoxyacetate degradation; androstenedione degradation I (aerobic); androstenedione degradation II (anaerobic); citronellol degradation; fatty acid beta-oxidation I (generic); gamma-butyrobetaine degradation III; mycobactin biosynthesis; platensimycin biosynthesis